Pathway figure: Therapeutic use of pulsed electromagnetic field therapy reduces prostate volume and lower urinary tract symptoms in benign prostatic hyperplasia
Paper: Therapeutic use of pulsed electromagnetic field therapy reduces prostate volume and lower urinary tract symptoms in benign prostatic hyperplasia. Marta Tenuta, et al. Andrology. 2020 Sep;8(5):1076-1085. PMC7496682, F1

Caption: Inflammatory hypothesis underlying BPH pathogenesis and biophysical mechanism of PEMF efficacy: during inflammation mitogen substances such as cytokines (IL‐2, IL‐4, IL‐8, IL‐15, IL‐17, IFN‐γ) and growth factors (VEGF, TGF‐β, FGF‐2, FGF‐7) are released, resulting in an abnormal proliferation of prostatic cells and stroma. FGFs primarily stimulate fibroblasts to produce fibromuscular tissue and also stimulate angiogenesis, proliferation, and differentiation of stromal and epithelial prostatic cells. The TGF‐β stimulates the differentiation of smooth muscle cells and the development of abundant extracellular matrix. The overproduction of stroma strongly increases oxygen consumption, and it is therefore responsible for hypoxia in the transition zone of the prostate. Hypoxia itself activates several signaling pathways that regulate angiogenesis and tissue proliferation. Furthermore, local hypoxia promotes the release of reactive oxygen species (ROS) that, in turn, stimulate the release of growth factors (IL‐8, FGF‐7, TGF‐β, FGF‐2) and consequent glandular hyperplasia. The biophysical mechanism of PEMF efficacy is likely to involve an electrochemical model of the cell membrane: PEMF seems to increase intracellular calcium (Ca2+) binding to calmoduline. This bond activates the calmoduline pathway which catalyzed endothelial nitric oxide synthase isoform (eNOS), an enzyme responsible for the synthesis of nitric oxide (NO) and citrulline from L‐arginine and O2. NO activates an anti‐inflammatory response by recalling lymphocytes from the blood, and it also causes vasodilation with a consequent increase in local blood flow and reduction of hypoxia. Furthermore, NO regulates cGMP signaling cascades that promote angiogenesis and tissue remodeling. The overall effect is a reduction in tissue hypoxia and therefore a reduction in prostatic growth., , ,
